prepilin peptidase CpaA
KEGG ortholog K02278
Symbol: cpaA, tadV
EC: 3.4.23.43

Functional classification:
* KEGG Orthology (KO) > Brite Hierarchies > Protein families: metabolism > Peptidases and inhibitors
* KEGG Orthology (KO) > Brite Hierarchies > Protein families: signaling and cellular processes > Secretion system
* KEGG Orthology (KO) > Brite Hierarchies > Protein families: signaling and cellular processes > Bacterial motility proteins
* Enzymes > 3. Hydrolases > 3.4  Acting on peptide bonds (peptidases) > 3.4.23  Aspartic endopeptidases > 3.4.23.43  prepilin peptidase
* Peptidases and inhibitors > Aspartic peptidases > Family A24: type IV prepilin peptidase family
* Secretion system > Type II secretion system > Tight adherence (Tad) export apparatus
* Bacterial motility proteins > Pilus system > Pilus assembly proteins

Genes in model organisms:
* Pseudomonas aeruginosa PAO1: fppA

Cross-references:
* COG: COG1989
* TC: 1.A.54.5.1 1.A.54.5.2 3.A.7.15 3.A.7.18

References:
* Wang Y and Chen C. Mutation analysis of the flp operon in Actinobacillus actinomycetemcomitans. Gene 351:61-71 (2005) doi:10.1016/j.gene.2005.02.010
